UBXN6: innate immunity interactions
Curated in InnateDB. Organism: Homo sapiens.

APP interacts with UBXN6 (physical association). protein array, PMID 21832049